MNXR186736: reaction in the MetaNetX namespace

Reaction: di-trans,octa-cis-undecaprenyl diphosphate (MNXM1364683) + a mature peptidoglycan with (L-alanyl-gamma-D-glutamyl-meso-2,6-diaminopimeloyl-glycine) tetrapeptide (MNXM744142) = a nascent peptidoglycan with (L-alanyl-gamma-D-glutamyl-meso-2,6-diaminopimeloyl-glycine) tetrapeptide (MNXM744144)
Not balanced or not checked.

The same reaction in each source database:
- ModelSEED rxn46189: a nascent peptidoglycan with (L-alanyl-gamma-D-glutamyl-meso-2,6-diaminopimeloyl-glycine) tetrapeptide = Bactoprenyl diphosphate + a mature peptidoglycan with (L-alanyl-gamma-D-glutamyl-meso-2,6-diaminopimeloyl-glycine) tetrapeptide
